Rewiring of purine metabolism in response to acidosis stress in glioma stem cells
Rewiring of purine metabolism in response to acidosis stress in glioma stem cells. Xiaoyu Xu, et al. Cell Death Dis. 2021 Mar;12(3):277. PMC7961141, F6

In response to acidosis stress, GSCs exhibited increased de novo purine nucleotide biosynthesis pathway, which is under the regulation of glucose-6-phosphate dehydrogenase. The overexpression G6PD/H6PD, supports the metabolic dependency of GSCs on nucleotides by enhancing the pentose phosphate pathway (PPP). In parallel, TCA cycle flux was also increased, lends support for the importance of mitochondrial metabolism in GSCs under acidic conditions. This reprogramming of GSCs metabolism driven by acidosis indicates that targeting G6PD/H6PD may serve as a promising therapeutic target for improved glioblastoma therapeutics.

Text mining of the figure suggests these Homo sapiens genes: H6PD, G6PD
